Pathway figure: FA signaling in the DNA ICL repair pathway
Paper: Fanconi Anemia and the Underlying Causes of Genomic Instability. Julie Rageul, et al. Environ Mol Mutagen. ;61(7):693-708. PMC7778457, F2
Text mining of the figure suggests these Homo sapiens genes: UHRF1, UBE2T, FANCI, FANCD2, FANCM, ATR, RFWD3, FAAP24, SLX4, PIN1, REV1, RAD51, PALB2, BRCA1, BRCA2, BRIP1, RAD51C, XRCC2

Caption: (A) A DNA ICL is recognized by the FANCM-FAAP24-MHF1/2 (FAAP16/FAAP10) complex and UHRF1 at stalled replication forks. CMG unloading is required for the replication fork to approach the ICL and is mediated by TRAIP-dependent MCM7 polyubiquitination and extraction from DNA by the AAA+ ATPase p97/VCP. (B) FANCM at stalled forks promotes the ATR checkpoint and activates the FA core complex, targeting it to DNA ICLs. The FA core complex is composed of three central modules that are responsible for catalysis, structural integrity, and substrate targeting. (C) UBE2T ubiquitin E2 conjugating enzyme and the FA core ubiquitin E3 ligase complex monoubiquitinate FANCD2 to target the ID complex to ICLs. (D) FANCD2-Ub functions as a platform to recruit the SLX4/FANCP-XPF/FANCQ nuclease complex to incise and unhook the DNA ICL. The SNM1A exonuclease may process the unhooked intermediate to facilitate downstream lesion bypass. (E) The lesion bypass by the REV1-polζ TLS polymerase complex restores the nascent strand and resumes replication. (F) The DNA double-strand break (DSB) ends are processed and repaired by HR, which is mediated by the recombinase RAD51/FANCR and its associated HR factors. Regulated turnover of RAD51 (and RPA) by RFWD3/FANCW is required for completion of the HR step. (G) FANCD2-Ub activity is downregulated by the USP1-UAF1 deubiquitinase complex and p97-dependent extraction of the ID complex from DNA lesions.
